otx1 (ZFIN:ZDB-GENE-980526-400)
Organism: Danio rerio
Type: Gene Ontology causal activity model

Annotated activities:
- otx1 acts causally upstream of or within lateral semicircular canal development [mutant phenotype: PMID 16510503]
- otx1 acts causally upstream of or within retinal pigment epithelium development [genetic interaction: PMID 23139843]
- otx1 acts causally upstream of or within inner ear morphogenesis [mutant phenotype: PMID 16510503]